MNXR170561: reaction in the MetaNetX namespace

Reaction: (9Z)-octadecenoate + H(+) + 3-(9Z-octadecenoyl)-sn-glycero-1-phospho-(1'-sn-glycerol) = 3-(9Z-octadecenoyl)-sn-glycero-1-phospho-(3'-(9Z-octadecenoyl)-1'-sn-glycerol) + H2O
Mass and charge balanced.
Compounds:
- (9Z)-octadecenoate (MNXM1364393; chebi:30823), C18H33O2, charge -1, SMILES CCCCCCCC/C=C\CCCCCCCC(=O)[O-]
- H(+) (MNXM1; mnx:PROTON), H, charge 1, SMILES [H+]
- 3-(9Z-octadecenoyl)-sn-glycero-1-phospho-(1'-sn-glycerol) (MNXM745712; chebi:139152), C24H46O9P, charge -1, SMILES CCCCCCCC/C=C\CCCCCCCC(=O)OC[C@H](O)COP(=O)([O-])OC[C@@H](O)CO
- 3-(9Z-octadecenoyl)-sn-glycero-1-phospho-(3'-(9Z-octadecenoyl)-1'-sn-glycerol) (MNXM745711; chebi:139150), C42H78O10P, charge -1, SMILES CCCCCCCC/C=C\CCCCCCCC(=O)OC[C@H](O)COP(=O)([O-])OC[C@@H](O)COC(=O)CCCCCCC/C=C\CCCCCCCC
- H2O (WATER; mnx:WATER), H2O, charge 0, SMILES [H]O[H]

The same reaction in each source database:
- Rhea 55712: 3-(9Z-octadecenoyl)-sn-glycero-1-phospho-(3'-(9Z-octadecenoyl)-1'-sn-glycerol) + H2O = 3-(9Z-octadecenoyl)-sn-glycero-1-phospho-(1'-sn-glycerol) + (9Z)-octadecenoate + H(+)
